Caption: Differentially expressed genes between highland and lowland maize landraces encoding enzymes involved in general phenylpropanoid biosynthesis. The general phenylpropanoid biosynthesis pathway consisting of three genes underlying enzymatic steps (white diamonds) and four metabolic intermediates (light purple rectangles). Enzyme gene names are as follows: PAL, phenylalanine ammonia lyase; C4H, cinnamate‐4‐hydroxylase; 4Cl, 4‐coumarate: CoA ligase. Genes up‐regulated in highland landraces are represented by circles with blue while genes up‐regulated in lowland landraces are represented by red. A full circle represents a log2fold change of 2.11 (i.e., 4.32 times higher expression); partially filled circles represent up‐regulation to a portion of 4.32 times. If multiple circles are present to the right of an enzyme gene name, then multiple genes encoding that type of enzyme are up‐regulated—cross‐reference Figure and Table for associated gene names and log2fold change values, respectively. Genes were considered differentially expressed when significant at a 0.05 FDR rate using a Benjamini–Hochberg correction
Paper: Transcriptional differentiation of UV‐B protectant genes in maize landraces spanning an elevational gradient in Chiapas, Mexico. Matthew A. Kost, et al. Evol Appl. 2020 Sep;13(8):1949-1967. PMC7463351, F3
Pathway figure: Differentially expressed genes between highland and lowland maize landraces encoding enzymes involved in general phenylpropanoid biosynthesis
